Automatic matches of the figure's words to Homo sapiens gene names (unchecked): HBEGF, SRC, EGFR, ERBB2

Caption: Proposed Src involvement in HCEC wound healing. This scheme summarizes the pathway from wounding to HCEC wound closure and includes EGFR transactivation and its downstream signaling. Wounding activates Src, which leads to the release of HB-EGF. The soluble form of HB-EGF then binds EGFR, which transduces the signals into the intracellular signaling pathways, including the activation of Src. After EGFR activation, HCEC migration, proliferation, and wound healing are induced through PI3K, ERK, and other intracellular signaling pathways. Activation of PI3K, but not ERK, pathway in HCECs after EGFR (trans)activation requires Src activation. Light solid arrows: novel findings reported in the present paper. Dash lines: remain to be determined.
Paper: Src-Family Tyrosine Kinases in Wound- and Ligand-Induced Epidermal Growth Factor Receptor Activation in Human Corneal Epithelial Cells. Ke-Ping Xu, et al. Invest Ophthalmol Vis Sci. ;47(7):2832-2839. PMC2666387, Figure 7
Pathway figure: Proposed Src involvement in HCEC wound healing
